Regulon: ArgR regulon
Species: Prosthecochloris vibrioformis DSM 265
Database: RegPrecise 3
Biological process: Arginine biosynthesis
Effector: Arginine
Regulator family: ArgR
Regulator locus tag: Cvib_0881
Regulog: ArgR - Chlorobiales
Regulator type: Transcription factor
Regulation mode: repressor (activator)
Size: 7 genes in 1 operons
Method: comparative genomics reconstruction; positions are relative to the first gene's start codon

Regulated operons:
Operon argC-argJ-argB-argF-argR-argG-argH
  Sites: GGGTTATATATTCG at -51 (score 3.7); TGGATAAATATTCA at -31 (score 5.2)
  argC (Cvib_0877): N-acetyl-gamma-glutamyl-phosphate reductase (EC 1.2.1.38)
  argJ (Cvib_0878): Glutamate N-acetyltransferase (EC 2.3.1.35) / N-acetylglutamate synthase (EC 2.3.1.1)
  argB (Cvib_0879): Acetylglutamate kinase (EC 2.7.2.8)
  argF (Cvib_0880): Ornithine carbamoyltransferase (EC 2.1.3.3)
  argR (Cvib_0881): Arginine metabolism transcriptional regulator ArgR, ArgR family
  argG (Cvib_0882): Argininosuccinate synthase (EC 6.3.4.5)
  argH (Cvib_0883): Argininosuccinate lyase (EC 4.3.2.1)
